Increase, Lipid peroxidation leads to Increase, Necrosis
Key event relationship 2464, AOP-Wiki
Upstream event: Increase, Lipid peroxidation
Downstream event: Increase, Necrosis

Part of:
- Oxidation and antagonism of reduced glutathione leading to mortality via acute renal failure (AOP 413)